# 4-(Nitrosoamino)-1-(3-pyridinyl)-1-butanone + H2O <=> 4-Hydroxy-1-(3-pyridinyl)-1-butanone + Nitrogen + H2O
KEGG reaction R09435

[Equation]
4-(Nitrosoamino)-1-(3-pyridinyl)-1-butanone + H2O <=> 4-Hydroxy-1-(3-pyridinyl)-1-butanone + Nitrogen + H2O

[Compounds]
  H2O (C00001, H2O)
  Nitrogen (C00697, N2)
  4-(Nitrosoamino)-1-(3-pyridinyl)-1-butanone (C19564, C9H11N3O2)
  4-Hydroxy-1-(3-pyridinyl)-1-butanone (C19565, C9H11NO2)

[Substrate-product pairs]
  4-(Nitrosoamino)-1-(3-pyridinyl)-1-butanone / 4-Hydroxy-1-(3-pyridinyl)-1-butanone (RC02548)

[Pathways]
  Metabolism of xenobiotics by cytochrome P450 (map00980)

[Comment]
  non-enzymatic
